Reaction: lithocholate 3-sulfate (MNXM1093269) + adenosine 3',5'-bisphosphate (MNXM1103458) + H(+) (MNXM1) = 3'-phosphoadenylyl sulfate (MNXM1104555) + lithocholate (MNXM741060)
Mass and charge balanced.
Compounds:
- lithocholate 3-sulfate (MNXM1093269; chebi:133940), C24H38O6S, charge -2, SMILES C[C@H](CCC(=O)[O-])[C@H]1CC[C@H]2[C@@H]3CC[C@@H]4C[C@H](OS(=O)(=O)[O-])CC[C@]4(C)[C@H]3CC[C@]12C
- adenosine 3',5'-bisphosphate (MNXM1103458; chebi:58343), C10H11N5O10P2, charge -4, SMILES NC1=NC=NC2=C1N=CN2[C@@H]1O[C@H](COP(=O)([O-])[O-])[C@@H](OP(=O)([O-])[O-])[C@H]1O
- H(+) (MNXM1; mnx:PROTON), H, charge 1, SMILES [H+]
- 3'-phosphoadenylyl sulfate (MNXM1104555; chebi:58339), C10H11N5O13P2S, charge -4, SMILES NC1=NC=NC2=C1N=CN2[C@@H]1O[C@H](COP(=O)([O-])OS(=O)(=O)[O-])[C@@H](OP(=O)([O-])[O-])[C@H]1O
- lithocholate (MNXM741060; chebi:29744), C24H39O3, charge -1, SMILES C[C@H](CCC(=O)[O-])[C@H]1CC[C@H]2[C@@H]3CC[C@@H]4C[C@H](O)CC[C@]4(C)[C@H]3CC[C@]12C

The same reaction in each source database:
- BiGG: H+ + Adenosine 3',5'-bisphosphate + Lithocholic acid 3-sulfate = 3'-Phosphoadenylyl sulfate + Lithocholate
- Rhea: lithocholate + 3'-phosphoadenylyl sulfate = lithocholate 3-sulfate + adenosine 3',5'-bisphosphate + H(+)

Names: Lithocholic acid sulfotransferase

Source identifiers: BiGG LCASULT, Rhea 51064
MetaNetX MNXR159096
